Complex: Atp7a-PAM complex
Species: Mammalia
Database: CORUM
Functions: copper ion transport; copper ion homeostasis
Cell line: AtT-20 cells
Purification: coimmunoprecipitation
Reference: PMID 26170456

Subunits (2):
- Atp7a: Copper-transporting ATPase 1
- PAM: Peptidyl-glycine alpha-amidating monooxygenase
